RCR1 (SGD:S000000209)
Organism: Saccharomyces cerevisiae S288C
Type: Gene Ontology causal activity model

Annotated activities:
- RCR1 acts in chitin localization [mutant phenotype: PMID 15590673]
- RCR1 acts in vesicle-mediated transport [genetic interaction: PMID 17287526]
Other statements:
- RCR1 (located in endoplasmic reticulum membrane) [direct assay: PMID 15590673]